PGI2 (cpd00960) in ModelSEED biochemistry

formula C20H31O5, charge -1, mass 351.0; SMILES CCCCC[C@H](O)/C=C/[C@@H]1[C@H]2C/C(=C/CCCC(=O)[O-])O[C@H]2C[C@H]1O; InChIKey KAQKFAOMNZTLHT-OZUDYXHBSA-M

Synonyms: (5Z,13E)-(15S)-6,9alpha-Epoxy-11alpha,15-dihydroxyprosta-5,13- dienoate; (5Z,13E)-(15S)-6,9alpha-Epoxy-11alpha,15-dihydroxyprosta-5,13-dienoate; (5Z,13E,15S)-6,9-alpha-epoxy-11-alpha,15-dihydroxyprosta-5,13-dienoate; (5Z,13E,15S)-6,9alpha-epoxy-11alpha,15-dihydroxyprosta-5,13-dienoate; (5z,13e)-(15s)-6,9-alpha-epoxy-11-alpha,15-dihydroxyprosta-5,13-dienoate; Epoprostenol; Prostacyclin; Prostaglandin I2

KEGG C01312; MetaCyc 5Z13E-15S-69-ALPHA-EPOXY-11-ALPHA; ChEBI 57403; BiGG prostgi2

Formed in:
- Prostaglandin H2 => PGI2 (rxn01624, EC 5.3.99.4)
- 6-Keto-PGF1a => H2O + PGI2 (rxn02514)
Consumed in:
- NADP + PGI2 <=> NADPH + H+ + (5Z,13E)-6,9alpha-Epoxy-11alpha-hydroxy-15-oxoprosta-5,13-dienoate (rxn02513, EC 1.1.1.231)
- O2 + PGI2 + reduced [NADPH--hemoprotein reductase] <=> H2O + H+ + 19-hydroxy-prostaglandin I2 + oxidized [NADPH--hemoprotein reductase] (rxn53600)